MNXR206824: reaction in the MetaNetX namespace

Reaction: 2 CMP (MNXM1103302) + D-ribulose 5-phosphate (MNXM145) = 2 CMP-N-acetyl-beta-neuraminate (MNXM1103953) + kynurenate (MNXM1113)
Not balanced or not checked.
Compounds:
- CMP (MNXM1103302; chebi:60377), C9H12N3O8P, charge -2, SMILES NC1=NC(=O)N([C@@H]2O[C@H](COP(=O)([O-])[O-])[C@@H](O)[C@H]2O)C=C1
- D-ribulose 5-phosphate (MNXM145; chebi:58121), C5H9O8P, charge -2, SMILES O=C(CO)[C@H](O)[C@H](O)COP(=O)([O-])[O-]
- CMP-N-acetyl-beta-neuraminate (MNXM1103953; chebi:57812), C20H29N4O16P, charge -2, SMILES CC(=O)N[C@H]1[C@H]([C@H](O)[C@H](O)CO)O[C@](OP(=O)([O-])OC[C@H]2O[C@@H](N3C=CC(N)=NC3=O)[C@H](O)[C@@H]2O)(C(=O)[O-])C[C@@H]1O
- kynurenate (MNXM1113; chebi:58454), C10H6NO3, charge -1, SMILES O=C([O-])C1=NC2=C(C=CC=C2)C(O)=C1

The same reaction in each source database:
- VMH S26Tg: 2 CMP-N-acetyl-beta-neuraminate(2-) + {[galactosyl-(1,4)-N-Acetyl-glucosaminyl-(1,2)-mannosyl-(1,3)-],[N-acetyl-glucosaminyl-(1,2)-mannosyl-(1,6)-]mannosyl-(1,4)-N-ac...  => 2 h + 2 CMP + PA6
